Transcriptome Analysis of Colletotrichum fructicola Infecting Camellia oleifera Indicates That Two Distinct Geographical Fungi Groups Have Different Destructive Proliferation Capacities Related to Purine Metabolism
Transcriptome Analysis of Colletotrichum fructicola Infecting Camellia oleifera Indicates That Two Distinct Geographical Fungi Groups Have Different Destructive Proliferation Capacities Related to Purine Metabolism. Shimeng Tan, et al. Plants (Basel). 2021 Dec;10(12):2672. PMC8708221, F6

Components of the purine metabolic pathway []. The de novo synthesis pathway uses 5-phosphate ribose (Ribose-5P) as the raw material. It generates phosphoribosyl pyrophosphate (PRPP) via phosphoribosyl pyrophosphate kinase (PRS), which then synthesizes inosinic acid (IMP) through 10 consecutive reactions catalyzed by various enzymes. In the de novo synthesis pathway, IMP is converted into adenylate (AMP), or to xanthosine (XMP) and then guanylate (GMP), and finally to ATP and GTP. In the rescue pathway, free adenine and guanine in cells synthesize AMP and GMP under the action of adenine phosphoribosyltransferase (APT). The purine degradation pathway first converts purine nucleotides, such as AMP and GMP, into xanthine by various enzymes. Xanthine is finally degraded to produce uric acid.

Text mining of the figure suggests these Homo sapiens genes: ATP8A2, WDTC1, APRT, MFAP1, ADA, ADA2, AMPD1, AMPD2, AMPD3, ADAD1, ADAD2, ADAR, ADARB1, ADARB2, ADAT1, ADAT2, ADAT3, IMPA1, BRAP, NT5C2, MTG1
